# Dynactin complex
Organism: Saccharomyces cerevisiae S288C
Complex Portal accession: CPX-1805

Recruited to autoinhibited dynein, a retrograde microtubule motor complex to activate the processive, unidirectional movement of dynein. Required for intracellular transport by dynein by localizing cytoplasmic dynein to its proper intracellular cargo and modulating dynein motor activity. Dynactin increases the run length of single dynein motors, but does not alter the directionality of dynein movement. Required for the spindle translocation late in anaphase and is involved in a cell wall synthesis checkpoint.

Properties: A 20S assembly of total mass about 1.2 MDa. Comprises a short rod of the ARP1 filament attached to ARP10 at its pointed-end and probably associated with the actin capping protein at its barbed-end. The rod is implicated in dynein cargo binding. A sidearm formed by NIP100 projects from the ARP1 filament and is implicated in motor binding.

Gene Ontology: dynein-driven meiotic oscillatory nuclear movement (GO:0030989); actin cytoskeleton (GO:0015629); establishment of mitotic spindle orientation (GO:0000132); dynactin complex (GO:0005869)

Components:
- NIP100 (Protein NIP100, UniProt P33420)
- JNM1 (Nuclear migration protein JNM1, UniProt P36224)
- ARP1 (Centractin, UniProt P38696)
- ARP10 (Actin-like protein ARP10, UniProt Q04549)
- LDB18 (Protein LDB18, UniProt Q07887)

Evidence: physical interaction evidence used in manual assertion (ECO:0000353); intact:EBI-2565988
References: PMID 18245366